Organism: Homo sapiens
Source: CellChatDB, pathway

Members (23):
1. ACKR1, ACKR3, CXCL1, CXCL10, CXCL11, CXCL12, CXCL13, CXCL16, CXCL2, CXCL3, CXCL5, CXCL6, CXCL8, CXCL9, CXCR1, CXCR2, CXCR3, CXCR4, CXCR5, CXCR6, PF4, PF4V1, PPBP

Category: CXCL